FKS3 (SGD:S000004923)
GO-CAM causal activity model. Organism: Saccharomyces cerevisiae S288C.

Annotated activities:
- FKS3 has 1,3-beta-D-glucan synthase activity [PMID 17158736]
- FKS3 acts in ascospore wall assembly [PMID 17158736]
Other statements:
- FKS3 (located in endoplasmic reticulum) [PMID 26928762]
- FKS3 (located in mitochondrion) [PMID 14576278]